Ortholog: Poxviridae DNA-directed RNA polymerase 133 kDa subunit
KEGG ortholog K25274
Symbol: RPO132
EC: 2.7.7.6

Pathways
- RNA polymerase (map03020)
- Viral replication (map03240)
- Virion - Orthopoxvirus (map03268)

Functional classification
- KEGG Orthology (KO) > Brite Hierarchies > Viral protein families > Viral proteins
- Enzymes > 2. Transferases > 2.7  Transferring phosphorus-containing groups > 2.7.7  Nucleotidyltransferases > 2.7.7.6  DNA-directed RNA polymerase
- Viral proteins > dsDNA viruses > Poxviridae
- RNA polymerases [br01611.html] > RNA polymerases in prokaryotes and eukaryotes

Cross-references
- GO: 0003899

References
- Hillen HS et al. Structural Basis of Poxvirus Transcription: Transcribing and Capping Vaccinia Complexes. Cell 179:1525-1536.e12 (2019) PMID:31835031
